# JUNB
Organism: Homo sapiens

Complexes listed under this subunit:
1. bZIP transcription factor complex, BATF2-JUNB: JUNB, BATF2 [ComplexPortal; PMID 14755292, 23661758, 28186491]
2. bZIP transcription factor complex, ATF7-JUNB: JUNB, ATF7 [ComplexPortal; PMID 20102225, 14755292, 23661758, 28186491]
3. bZIP transcription factor complex, ATF3-JUNB: JUNB, ATF3 [ComplexPortal; PMID 32922364, 14755292, 23661758, 28186491]
4. bZIP transcription factor complex, BATF-JUNB: JUNB, BATF [ComplexPortal; PMID 14755292, 29234109, 23661758, 28186491]